MNXR176873: RXN-5081.c

Reaction: NADP(+) (MNXM5) + 2-methylpropanenitrile (MNXM8069) + H2O (WATER) = NADPH (MNXM738702) + (Z)-2-methylpropanal oxime (MNXM9512)
Not balanced or not checked.
EC numbers: 1.14.13.-

The same reaction in each source database:
- ModelSEED rxn24044 (RXN-5081.c): NADPH + (Z)-2-methylpropanal-oxime = H2O + NADP + H+ + Isobutyronitrile
